NAP1L1 (nucleosome assembly protein 1-like 1)
Signalling relations curated in SPIKE. Organism: Homo sapiens.

- Downstream: NAP1L1 activates (+) H2A-H2B by physical interaction, acting on H2BC11 [Okuwaki 2010, PMID 20002496]
- Downstream: NAP1L1 inhibits (-) H2A-H2B by physical interaction, acting on H2BC11 [Okuwaki 2010, PMID 20002496]
- Interacts with: EP300 (Y2H) [PMID 17145710]; TTLL10 (IP) [PMID 18331838]; DBP [PMID 15140983]; CREBBP (Y2H) [PMID 17145710]; TRADD (Y2H) [PMID 14743216, 17145710]; IKBKE (Y2H) [PMID 17145710]; PSMD4 (IP) [PMID 16990800]; NAP1L1 (Y2H) [PMID 16169070]; NAP1L1 (Y2H) [PMID 16169070]; FTSJ1 (Y2H) [PMID 17145710]; HLA-B (Y2H) [PMID 17145710]; HBA1 (IP) [PMID 16169070]; H2A-H2B (IP) [PMID 20002496]; DLST (IP) [PMID 16169070]; HBA2 (Y2H) [PMID 16169070]; TFE3 (Y2H) [PMID 17145710]; FSD1 (IP) [PMID 16169070]; SNORD12C (IP) [PMID 14966293]; TP53 [PMID 14966293]; TNFRSF1A (Y2H) [PMID 14743216, 17145710]; TRAF6 (Y2H) [PMID 17145710]; TRAF2 (Y2H) [PMID 14743216, 17145710]; TRAF1 (Y2H) [PMID 14743216, 17145710]; ATG5 (Y2H) [PMID 17145710]; TANK (Y2H) [PMID 14743216, 17145710]